Organism: Toxoplasma gondii ME49
Source: Library of Apicomplexan Metabolic Pathways (LAMP)

Enzymes:
- Glycine dehydrogenase (P-protein); EC Number: 1.4.4.2; Gene id: Missing in annotation
- Dihydrolipoamide dehydrogenase (L-protein); EC Number: 1.8.1.4; Gene id: TGME49_206470; Protein localisation: Mitochondrion; Localisation data source: Apiloc; Previous publication
- Serine hydroxymethyltransferase (SHMT); EC Number: 2.1.2.1; Gene id: TGME49_234190; Protein localisation: Cytoskeleton; Localisation data source: Previous publication
- Aminomethyltransferase (T-protein); EC Number: 2.1.2.10; Gene id: TGME49_237470; Protein localisation: Mitochondrion; Localisation data source: Previous publication
- Aminomethyltransferase (T-protein); EC Number: 2.1.2.10; Gene id: TGME49_283820
- H-protein-lipoyllysine (H-protein); EC Number: none; Gene id: TGME49_202960; Protein localisation: Mitochondrion; Localisation data source: GO annotation

Pathway name: One carbon enzyme systems Serine hydroxymethyltransferase (SHMT) and Glycine cleavage complex (GCV)

Serine hydroxymethyltransferase (SHMT) is the enzyme which catalyses the conversion of serine to glycine and vice versa. This enzyme provides the capability of de novo glycine biosynthesis to Plasmodium falciparum and Toxoplasma gondii. In addition, it is important to folate metabolism as this glycine biosynthesis also leads to synthesis of 5,10-methylene-tetrahydrofolate, an essential substrate of thymidylate synthase enzyme (catalyses generation of thymidine nucleotides). The characterisation, expression and kinetic studies with P. falciparum SHMT demonstrates that it is a regulatory step of thymidylate cycle and serves a good drug target [1]. Glycine cleavage system is a system of four proteins and they are P-protein, T-protein, L-protein and H-protein. When glycine is in excess, the first three proteins catalyse three enzymatic steps and H-protein acts as an aminomethyl-group carrier. This set of reactions generates carbon dioxide, ammonia and 5,10-methylene-THF utilising glycine and tetrahydrofolate as substrates. In addition, glycine cleavage systsm transfers electrons to NAD+ generating NADH. In plants, glycine cleavage system is coupled to SHMT [2]. P. falciparum has two isoforms of SHMT, one localised primarily to cytosol and other to mitochondrion [3]. As Plasmodium is auxotrophic to serine [4], it may catalyse serine biosynthesis when glycine is in excess (from haemoglobin digestion) and SHMT may be coupled to glycine cleavage system (MPMP SHMT and GCV pathway). T. gondii has one isoform of SHMT and bioinformatics prediction suggests it to be localised to cytoskeleton [5]. As serine is de novo synthesised in T. gondii (glycine, serine and cysteine metabolism), the coupling may not be necessary.
